MNXR111245: L-lysine:tRNAPyl ligase (AMP-forming)

Reaction: diphosphate (MNXM11) + AMP (MNXM728294) + L-Lysyl-tRNA(Pyl) (MNXM91218) = L-lysine (MNXM1364268) + ATP (MNXM3) + a tRNAPyl (MNXM96121)
Not balanced or not checked.
Compounds:
- diphosphate (MNXM11; chebi:33019), HO7P2, charge -3, SMILES [H]OP(=O)([O-])OP(=O)([O-])[O-]
- AMP (MNXM728294; chebi:456215), C10H12N5O7P, charge -2, SMILES NC1=NC=NC2=C1N=CN2[C@@H]1O[C@H](COP(=O)([O-])[O-])[C@@H](O)[C@H]1O
- L-Lysyl-tRNA(Pyl) (MNXM91218; chebi:80350), C21H37N2O17P2*3, charge 0, SMILES [*][C@@H]1O[C@H](COP(=O)(O)O[C@H]2[C@@H](O)[C@H]([*])O[C@@H]2COP(=O)(O)O[C@H]2[C@@H](O)[C@H]([*])O[C@@H]2CO)[C@@H](OC(=O)[C@@H](N)CCCCN)[C@H]1O
- L-lysine (MNXM1364268; chebi:32551), C6H15N2O2, charge 1, SMILES [NH3+]CCCC[C@H]([NH3+])C(=O)[O-]
- ATP (MNXM3; chebi:30616), C10H12N5O13P3, charge -4, SMILES NC1=NC=NC2=C1N=CN2[C@@H]1O[C@H](COP(=O)([O-])OP(=O)([O-])OP(=O)([O-])[O-])[C@@H](O)[C@H]1O
- a tRNAPyl (MNXM96121; metacycM:PYL-tRNA), C28H34N11O21P3*, charge -3, SMILES [*]OP(=O)([O-])OC[C@H]1O[C@@H](N2C=CC(N)=NC2=O)[C@H](O)[C@@H]1OP(=O)([O-])OC[C@H]1O[C@@H](N2C=CC(N)=NC2=O)[C@H](O)[C@@H]1OP(=O)([O-])OC[C@H]1O[C@@H](N2C=NC3=C(N)N=CN=C32)[C@H](O)[C@@H]1O
EC numbers: 6.1.1.25 (Deleted entry)

The same reaction in each source database:
- KEGG R07646 (L-lysine:tRNAPyl ligase (AMP-forming)): ATP + L-Lysine + tRNA(Pyl) <=> AMP + Diphosphate + L-Lysyl-tRNA(Pyl)
- ModelSEED rxn07461 (L-lysine:tRNAPyl ligase (AMP-forming); R07646): ATP + L-Lysine + tRNA(Pyl) = PPi + AMP + L-Lysyl-tRNA(Pyl)
